Protein complexes predicted from mass spectrometry experiments, hu.MAP 3.0, confidence level 1 of 6 (1 is the highest)
Organism: Homo sapiens

Complex 02520.1: FKBP9, CHTF8, PTBP1
Complex 02521.1: TMEM213, ALG11
Complex 02522.1: MYORG, TMEM106C
Complex 02523.1: WHR1, ASB3
Complex 02524.1: VEPH1, DLG5
Complex 02525.1: RBP1, H2BC26
Complex 02526.1: DDX6, LSM12, NUFIP2, ATXN2L, ATXN2, MCRIP2
Complex 02527.1: ZNF785, KIF7, BEND3, GTF3C6, DOCK6, CHRNA9, PDZRN3
Complex 02528.1: RBFOX3, LIMK1, RXFP2
Complex 02529.1: ZNF616, RNF151
Complex 02530.1: MTARC1, LRRTM1
Complex 02531.1: MICALL2, RAB8B
Complex 02532.1: PADI6, EBF2
Complex 02533.1: HNRNPF, TARDBP
Complex 02534.1: UNC119B, SPDEF, UNC119, AVPI1, DENND4C, RSPRY1, MACIR, PALD1
Complex 02535.1: ZNF749, ZNF12, ZNF17, LTBP2, ZNF497, ZNF607, PGPEP1
Complex 02536.1: IRF2BP2, IRF2BP1, IRF2BPL
Complex 02537.1: IST1, VPS9D1
Complex 02538.1: UPK2, LY75, IL10RB, TBC1D8B, INTS8, MROH1
Complex 02539.1: GPAT3, SLC47A1
Complex 02540.1: CRYBB3, PHLDB3, AVL9, HMCN1
Complex 02541.1: MTMR3, CHCHD5
Complex 02542.1: PLA2G10, TDP2, G6PD
Complex 02543.1: SCN9A, CRELD1, MGST2
Complex 02544.1: UPK2, LY75, IL10RB, INTS8
Complex 02545.1: TRMT10C, SLC35B3
Complex 02546.1: MAS1, GPR50
Complex 02547.1: RAB36, RILP
Complex 02548.1: PKN2, CAMKV, JCAD
Complex 02549.1: SRGAP2, SIPA1, RACGAP1
Complex 02550.1: SULT1C2, SULT1A4, SULT1A1, SULT1A2, SULT4A1
Complex 02551.1: IPO8, SAAL1
Complex 02552.1: RBM47, RBM46
Complex 02553.1: THOC5, THOC7, ALKBH5, CCDC9B, C19orf47, THOC1, POLDIP3, RBM27
Complex 02554.1: SUMO3, SUMO2, UBE2I, SAE1
Complex 02555.1: F5GYL9, NEU2
Complex 02556.1: ZNF558, RBM38
Complex 02557.1: ALDH6A1, ALDH8A1
Complex 02558.1: UHMK1, L3HYPDH, BEX1
Complex 02559.1: BORCS6, CLIP2, ODF2L
